Pathway: L-isoleucine biosynthesis
Organism: Listeria monocytogenes serotype 4b (strain CLIP80459)

Class: Amino-acid biosynthesis

Sub-pathway: L-isoleucine from 2-oxobutanoate
Step 2 of 4: Ketol-acid reductoisomerase (NADP(+)), gene ilvC (Lm4b_01998), UniProt C1KWT0, EC 1.1.1.86
  (2R)-2,3-dihydroxy-3-methylbutanoate + NADP(+) = (2S)-2-acetolactate + NADPH + H(+) [RHEA:22068]
  (2R,3R)-2,3-dihydroxy-3-methylpentanoate + NADP(+) = (S)-2-ethyl-2-hydroxy-3-oxobutanoate + NADPH + H(+) [RHEA:13493]
  Cofactors: Mg(2+)
  Evidence for the pathway: by sequence model
Step 3 of 4: Dihydroxy-acid dehydratase, gene ilvD (Lm4b_01995), UniProt C1KWS7, EC 4.2.1.9
  (2R)-2,3-dihydroxy-3-methylbutanoate => 3-methyl-2-oxobutanoate + H2O [RHEA:24809]
  (2R,3R)-2,3-dihydroxy-3-methylpentanoate => (S)-3-methyl-2-oxopentanoate + H2O [RHEA:27694]
  Cofactors: [2Fe-2S] cluster, Mg(2+)
  Evidence for the pathway: by sequence model
